Equation: 2 oxidized [amicyanin] + methylamine + H2O = 2 reduced [amicyanin] + formaldehyde + NH4(+) + 2 H(+)
Left side:
- 2 x oxidized [amicyanin]: GENERIC:11100; reactive part Cu(2+) (CHEBI:29036)
- methylamine [methylammonium]: CHEBI:59338; formula CH6N, charge 1; SMILES C[NH3+]
- H2O [water]: CHEBI:15377; formula H2O, charge 0; SMILES O
Right side:
- 2 x reduced [amicyanin]: GENERIC:11101; reactive part Cu(+) (CHEBI:49552)
- 2 x H(+) [hydron]: CHEBI:15378; formula H, charge 1; SMILES [H+]
- formaldehyde: CHEBI:16842; formula CH2O, charge 0; SMILES C=O
- NH4(+) [ammonium]: CHEBI:28938; formula H4N, charge 1; SMILES [NH4+]
Reaction SMILES (left to right): [Cu+2].[Cu+2].C[NH3+].[H]O[H]>>[Cu+].[Cu+].[H]C([H])=O.[H][N+]([H])([H])[H].[H+].[H+]
Status: approved, chemically balanced.
Specific form of: an aliphatic amine + A + H2O = an aldehyde + AH2 + NH4(+) (RHEA:51128)

Enzymes curated in Swiss-Prot (10 proteins, 5 organisms):
- Methylobacillus flagellatus (strain ATCC 51484 / DSM 6875 / VKM B-1610 / KT): mauB (Q50420); mauA (Q50425)
- Methylophilus methylotrophus (Bacterium W3A1): mauB (Q59542); mauA (Q59543)
- Methylorubrum extorquens (strain ATCC 14718 / DSM 1338 / JCM 2805 / NCIMB 9133 / AM1) (Methylobacterium extorquens): mauA (P00372); mauB (Q49124)
- Paracoccus denitrificans: mauA (P22619); mauB (P29894)
- Paracoccus versutus (Thiobacillus versutus): mauA (P22641); mauB (P23006)

Literature: PMID:4388687, PMID:6246962

Enzyme classification: EC 1.4.9.1, methylamine dehydrogenase (amicyanin)
Gene Ontology function: GO:0052876 methylamine dehydrogenase (amicyanin) activity
Cross-references: MetaCyc RXN-2841; KEGG R00606
Rhea entry RHEA:30207.
